Gabra4: innate immunity interactions
Curated in InnateDB. Organism: Mus musculus.

- Kcnh2 interacts with Gabra4 (physical association; Gabra4 dna). chromatin immunoprecipitation assay, hippocampus, PMID 25708312